Erastin
KEGG compound C21478

## Properties
- Formula: C30H31ClN4O4
- Exact mass: 546.2034
- Mol weight: 547.04

## Pathways
- Ferroptosis (map04216)

## Cross-references
- PubChem: 329970430
